SNAR-A1 (Homo sapiens): relations recorded in Comparative Toxicogenomics Database

SNAR-A1 is affected by CH-223191 [PMID 29704546]; Copper [PMID 24690739]; disulfiram [PMID 24690739].